Norethindrone
Chrysemys picta, Comparative Toxicogenomics Database, MeSH D009640

Interactions in context:
- Norethindrone binds to and results in increased activity of AR protein (PMID 33049310)
- Norethindrone binds to and results in increased activity of ESR1 protein (PMID 33049310)
